Psmb2 (MGI:MGI:1347045)
GO-CAM causal activity model. Organism: Mus musculus.

Other statements:
- Psmb2 (part of proteasome core complex) [PMID 20498273]